Pathway figure: Proposed molecular mechanism for LPS-induced downregulation of StAR expression and progesterone production in pGL
Paper: ROS-Induced GATA4 and GATA6 Downregulation Inhibits StAR Expression in LPS-Treated Porcine Granulosa-Lutein Cells. Xiaolu Qu, et al. Oxid Med Cell Longev. 2019;2019:5432792. PMC6501234, Figure 9
Text mining of the figure suggests these Homo sapiens genes: NR5A1, GATA4, GATA6, STAR

Caption: Schematic diagram of the proposed molecular mechanism for LPS-induced downregulation of StAR expression and progesterone production in pGL. Treatment with LPS leads to the elevation of ROS and subsequently reduces GATA4 and GATA6 expressions, which finally reduced the expression of StAR. Elimination of ROS with melatonin or Vc could rescue the expressions of GATA4, GATA6, and StAR. LPS treatment also downregulates P450scc (encoded by the CYP11A1 gene) and 3β-HSD expressions, but not through the ROS/GATA4/GATA6 signaling pathway.
